Entpd2 (MGI:MGI:1096863)
Organism: Mus musculus
Type: Gene Ontology causal activity model

Annotated activities:
- Entpd2 acts causally upstream of or within purine ribonucleoside diphosphate catabolic process [PMID 11929769]
- Entpd2 acts causally upstream of or within G protein-coupled receptor signaling pathway [PMID 11929769]
- Entpd2 acts causally upstream of or within platelet activation [PMID 11929769]
- Entpd2 has nucleoside diphosphate phosphatase activity [PMID 11929769]
- Entpd2 has protein binding; input Stx7 [PMID 11591653]
- Entpd2 has protein binding; input Rabl2; occurs in testis [PMID 23055941]
- Entpd2 has ribonucleoside triphosphate phosphatase activity [PMID 11929769]
Other statements:
- Entpd2 (located in basement membrane) [PMID 11929769]
- Entpd2 (located in plasma membrane) [PMID 23010799]